One subsystem of Szappanos2011_GeneticInteractionNetwork_YeastMetabolism (BioModels MODEL1107190000), a genome-scale metabolic model of Saccharomyces cerevisiae: 17 reactions and 18 genes.

reaction | equation | compartment | EC | gene rule | PMID
1 pyrroline 5 carboxylate dehydrogenase mitochondrial | 1 Pyrroline 5 carboxylate + 2 H2O + NAD+ => L Glutamate + H + Nicotinamide adenine dinucleotide reduced | mitochondria | 1.5.1.12 | - | -
phosphoglucosamine mutase | D Glucosamine 1 phosphate <=> D Glucosamine 6 phosphate | cytosol | 5.4.2.10 | PCM1 | -
N acetylglucosamine 6 phosphate synthase | Acetyl CoA + D Glucosamine 6 phosphate <=> N Acetyl D glucosamine 6 phosphate + CoA + H | cytosol | 2.3.1.4 | GNA1 | -
phosphoacetylglucosamine mutase | N Acetyl D glucosamine 6 phosphate <=> N Acetyl D glucosamine 1 phosphate | cytosol | 5.4.2.3 | PCM1 | -
UDP N acetylglucosamine diphosphorylase | N Acetyl D glucosamine 1 phosphate + H + UTP <=> Diphosphate + UDP N acetyl D galactosamine | cytosol | 2.7.7.23 | QRI1 | -
chitin synthase | UDP N acetyl D galactosamine => Chitin monomer + H + UDP | cytosol | 2.4.1.16 | CHS1 or CHS2 or CHS3 | -
chitin deacetylase | Chitin monomer + H2O => Acetate + Chitosan + H | cytosol | 3.5.1.41 | CDA1 or CDA2 | -
glucosamine 6 phosphate deaminase | D Glucosamine 6 phosphate + H2O => D Fructose 6 phosphate + Ammonium | cytosol | 3.5.99.6 | - | -
D1 pyrroline 5 carboxylate dehydrogenase mitochondrial | L Glutamate 5 semialdehyde + H2O + NADP+ => L Glutamate + 2 H + Nicotinamide adenine dinucleotide phosphate reduced | mitochondria | 1.5.1.12 | PUT2 | -
4 aminobutyrate transaminase | 4 Aminobutanoate + 2 Oxoglutarate => L Glutamate + Succinic semialdehyde | cytosol | 2.6.1.19 | UGA1 | -
Glutamate Decarboxylase | L Glutamate + H => 4 Aminobutanoate + CO2 | cytosol | 4.1.1.15 | GAD1 | -
glutamate dehydrogenase NAD | L Glutamate + H2O + NAD+ => 2 Oxoglutarate + H + Nicotinamide adenine dinucleotide reduced + Ammonium | cytosol | 1.4.1.2 | GDH2 | -
glutamate dehydrogenase NADP | 2 Oxoglutarate + H + Nicotinamide adenine dinucleotide phosphate reduced + Ammonium => L Glutamate + H2O + NADP+ | cytosol | 1.4.1.4 | GDH1 or GDH3 | -
glutamate synthase NADH2 | 2 Oxoglutarate + L Glutamine + H + Nicotinamide adenine dinucleotide reduced => 2 L Glutamate + NAD+ | cytosol | 1.4.1.14 | GLT1 | -
succinate semialdehyde dehydrogenase NADP | H2O + NADP+ + Succinic semialdehyde => 2 H + Nicotinamide adenine dinucleotide phosphate reduced + Succinate | cytosol | 1.2.1.16 | UGA2 | -
glutathione oxidoreductase | Oxidized glutathione + H + Nicotinamide adenine dinucleotide phosphate reduced => 2 Reduced glutathione + NADP+ | mitochondria | 1.8.1.7 | GLR1 and GRX5 | -
glutathione peroxidase mitochondria | 2 Reduced glutathione + Hydrogen peroxide <=> Oxidized glutathione + 2 H2O | mitochondria | 1.11.1.9 | GRX5 | -

Genes: UGA1, GNA1, PCM1, CDA1, CDA2, CHS1, CHS2, CHS3, GAD1, GDH2, GDH1, GDH3, GLT1, GLR1, GRX5, PUT2, UGA2, QRI1

Subsystem: Glutamate metabolism